# Lamb1
Organism: Mus musculus
Protein name: Laminin subunit beta-1

Receptors in cell-cell communication lists:
Itga6 (Integrin alpha-6): listed by Cain 2020, CellTalkDB, ConnectomeDB2025, NicheNet v1, OmniPath ligrecextra, Skelly 2018; inferred from the human pair; stimulation; PMID 10842354, 10585296, 7699012, 7721947, 11733063, 34188035
Itgb1 (Integrin beta-1): listed by Cain 2020, CellTalkDB, ConnectomeDB2025, NicheNet v1, OmniPath ligrecextra, Skelly 2018; inferred from the human pair; stimulation; PMID 10842354, 10585296, 11278916, 16413178, 9624186, 15677332, 34188035
Dag1 (Dystroglycan 1): listed by CellChatDB v2, ConnectomeDB2025, LIANA mouse consensus, NicheNet v1, OmniPath ligrecextra; LAMININ signalling; ecm-receptor; KEGG: mmu04512; inferred from the human pair; predicted; stimulation; PMID 16709410, 7925941
Itga1 (Integrin alpha-1): listed by Cain 2020, LIANA mouse consensus, NicheNet v1, OmniPath ligrecextra, Skelly 2018; predicted; stimulation; PMID 32196115
Itga3 (Integrin alpha-3): listed by Cain 2020, ConnectomeDB2025, NicheNet v1, OmniPath ligrecextra, Skelly 2018; inferred from the human pair; predicted; stimulation; PMID 9624186, 32196115, 15677332, 10842354
Itga2 (Integrin alpha-2): listed by Cain 2020, NicheNet v1, OmniPath ligrecextra, Skelly 2018; predicted; stimulation; PMID 32196115
Itga7 (Integrin alpha-7): listed by Cain 2020, ConnectomeDB2025, NicheNet v1, Skelly 2018; inferred from the human pair; predicted; PMID 11278916, 16413178, 1839357
Itgav (Integrin alpha-V): listed by Cain 2020, NicheNet v1, OmniPath ligrecextra, Skelly 2018; predicted; stimulation; PMID 32196115
Itgb4 (Integrin beta-4): listed by Cain 2020, ConnectomeDB2025, NicheNet v1, Skelly 2018; inferred from the human pair; predicted; PMID 16413178, 7699012, 7721947
Cd44 (CD44 antigen): listed by CellChatDB v2, LIANA mouse consensus; LAMININ signalling; ecm-receptor; KEGG: mmu04512
Itga2+Itgb1: listed by CellChatDB v2, LIANA mouse consensus; LAMININ signalling; ecm-receptor; KEGG: mmu04512
Itga3+Itgb1: listed by CellChatDB v2, LIANA mouse consensus; LAMININ signalling; ecm-receptor; KEGG: mmu04512
Itga6+Itgb1: listed by CellChatDB v2, LIANA mouse consensus; LAMININ signalling; ecm-receptor; KEGG: mmu04512
Itga6+Itgb4: listed by CellChatDB v2, LIANA mouse consensus; LAMININ signalling; ecm-receptor; KEGG: mmu04512
Itga7+Itgb1: listed by CellChatDB v2, LIANA mouse consensus; LAMININ signalling; ecm-receptor; KEGG: mmu04512
Itga9+Itgb1: listed by CellChatDB v2, LIANA mouse consensus; LAMININ signalling; ecm-receptor; KEGG: mmu04512
Itgav+Itgb8: listed by CellChatDB v2, LIANA mouse consensus; LAMININ signalling; ecm-receptor; KEGG: mmu04512
Sv2a (Synaptic vesicle glycoprotein 2A): listed by CellChatDB v2, OmniPath ligrecextra; LAMININ signalling; ecm-receptor; KEGG: mmu04512; stimulation
Sv2b (Synaptic vesicle glycoprotein 2B): listed by CellChatDB v2, OmniPath ligrecextra; LAMININ signalling; ecm-receptor; KEGG: mmu04512; stimulation
Sv2c (Synaptic vesicle glycoprotein 2C): listed by CellChatDB v2, OmniPath ligrecextra; LAMININ signalling; ecm-receptor; KEGG: mmu04512; stimulation
A2A864: listed by OmniPath ligrecextra; stimulation; PMID 16413178, 7721947, 11733063, 10842354, 32196115
A2APM2: listed by OmniPath ligrecextra; stimulation
Fas (Tumor necrosis factor receptor superfamily member 6): listed by NicheNet v1; predicted
G3X9Q1: listed by OmniPath ligrecextra; stimulation; PMID 32196115, 11278916
Itga1+Itgb1: listed by CellChatDB v2; LAMININ signalling; ecm-receptor; KEGG: mmu04512
Itgb8 (Integrin beta-8): listed by ConnectomeDB2025; inferred from the human pair; PMID 7542940
L1cam (Neural cell adhesion molecule L1): listed by NicheNet v1; predicted
Mylk2 (Myosin light chain kinase 2, skeletal/cardiac muscle): listed by NicheNet v1; predicted
Ntrk1 (High affinity nerve growth factor receptor): listed by NicheNet v1; predicted
Ptprf (Receptor-type tyrosine-protein phosphatase F): listed by NicheNet v1; predicted
Sdc1 (Syndecan-1): listed by NicheNet v1; predicted
Sdc2 (Syndecan-2): listed by NicheNet v1; predicted